Candidate Homo sapiens genes, from OCR of the figure and alias matching: IQGAP1, ANGPTL4, HGF, MIR1290, SOX9, CTNNB1

Caption: Schematic diagram depicts that CAFs drive the progression of PCa through three interconnected mechanisms: (1) ANGPTL4 secretion-mediated activation of the IQGAP1/ERK/PGC1α axis on PCa cell membranes enhancing mitochondrial biogenesis and oxidative phosphorylation function; (2) HGF secretion-triggered signaling that mediates the c-Met/ERK/FRA1 pathway upregulating SOX9 expression to promote tumor growth; (3) Exosomal miR-1290 delivery that inhibits the GSK3β/β-catenin signaling pathway in PCa cells
Paper: Research Advances in Cancer-Associated Fibroblasts in Prostate Cancer Progression. Zhonghao Tang, et al. Biomolecules. 2025 Oct;15(10). PMC12562440, F1
Pathway figure: Research Advances in Cancer-Associated Fibroblasts in Prostate Cancer Progression
